Organism: Saccharomyces cerevisiae S288C
Source: CYC2008 curated catalogue

Subunits:
1. CPA1
2. CPA2

Method: Traceable author statement
References: PMID 8626695

Complex: carbamoyl-phosphate synthase complex